Reaction: H(+) (MNXM1) [side 1] + ADP (MNXM40333) [side 1] + D-asparagine (MNXM7235) [side 1] + phosphate (MNXM9) [side 1] = ATP (MNXM3) [side 1] + D-asparagine (MNXM7235) [side 2] + H2O (WATER) [side 1]
Mass and charge balanced. Transport between compartments.
Compounds:
- H(+) (MNXM1; mnx:PROTON), H, charge 1, SMILES [H+]
- ADP (MNXM40333; chebi:456216), C10H12N5O10P2, charge -3, SMILES NC1=NC=NC2=C1N=CN2[C@@H]1O[C@H](COP(=O)([O-])OP(=O)([O-])[O-])[C@@H](O)[C@H]1O
- D-asparagine (MNXM7235; chebi:74337), C4H8N2O3, charge 0, SMILES NC(=O)C[C@@H]([NH3+])C(=O)[O-]
- phosphate (MNXM9; chebi:43474), HO4P, charge -2, SMILES [H]OP(=O)([O-])[O-]
- ATP (MNXM3; chebi:30616), C10H12N5O13P3, charge -4, SMILES NC1=NC=NC2=C1N=CN2[C@@H]1O[C@H](COP(=O)([O-])OP(=O)([O-])OP(=O)([O-])[O-])[C@@H](O)[C@H]1O
- H2O (WATER; mnx:WATER), H2O, charge 0, SMILES [H]O[H]

The same reaction in each source database:
- ModelSEED: H2O [inside] + ATP [inside] + D-Asparagine [outside] = ADP [inside] + Phosphate [inside] + H+ [inside] + D-Asparagine [inside]

Names: ATP phosphohydrolase (polar-amino-acid-importing); 3.6.3.21-RXN.ce.metaexp.CPD-3633_CPD-3633; histidine permease; polar-amino-acid-transporting ATPase
EC numbers: 3.6.3.21 (Transferred entry: 7.4.2.1)
Source identifiers: ModelSEED rxn18578
MetaNetX MNXR174894
